Pathway figure: Implications of Gut Microbiota in Epithelial–Mesenchymal Transition and Cancer Progression: A Concise Review
Paper: Implications of Gut Microbiota in Epithelial–Mesenchymal Transition and Cancer Progression: A Concise Review. Ishita Gupta, et al. Cancers (Basel). 2022 Jun;14(12):2964. PMC9221329, F1
Possible Homo sapiens genes, matched automatically to the figure's text: ZEB2, CDH2, CDH1, CTNNB1, STAT3, TNF, MMP13
Possible Mus musculus genes, matched automatically to the figure's text: Zeb2, Cdh2, Cdh1, Ctnnb1, Stat3, Myc, Tnf, Mmp13

Caption: Molecular pathways depicting the microbiome-induced EMT and chronic inflammation. F. nucleatum: E. coli strains producing genotoxic compound colibactin can bind to the DNA leading to DNA damage by triggering reactive oxygen species (ROS) and activating the Erk pathway. Activation of Erk stimulates Vimentin and N-cadherin expression, leading to EMT. Microbes express microorganism-associated molecular patterns (MAMPs) and are recognized by macrophages via TLRs. They can either produce ROS from macrophages or trigger the production of proinflammatory cytokines (IL-1, IL-6, IL-8, IL-23, and TNF) via various signaling pathways. Proinflammatory cytokines can activate STAT3 and NF-κB signaling, leading to activation of c-myc oncogene and MMP13, respectively, which progress to EMT, chronic inflammation, and eventually cancer. Simultaneously, virulence factors, FadA and BFT, can disrupt E-cadherin and trigger β-catenin/Wnt signaling pathways resulting in subsequent activation of the STAT3 and NF-κB pathways.
